Reaction: trans-O-Hydroxybenzylidenepyruvate <-> 2-Hydroxychromene-2-carboxylate (SABIO-RK)
Pathways: Degradation of aromatic compounds; Metabolic pathways; Microbial metabolism in diverse environments; Naphthalene degradation
KEGG Reaction: R05137